Text mining of the figure suggests these Homo sapiens genes: LDHA, IDH2, IDH1

Paper: PMC5751354
Pathway figure: Metabolic Pathways of the Warburg Effect in Health and Disease: Perspectives of Choice, Chain or Chance
